Saccharomyces cerevisiae S288C: enzymatic reactions outside pathways, EC 2.3

Source: YeastPathways

Reactions:
- (L-threonylcarbamoyl)adenylate + an adenine37 in tRNA => an N6-L-threonylcarbamoyladenine37 in tRNA + AMP + H+ (EC 2.3.1.234; RXN-14570)
   enzyme: N6-L-threonylcarbamoyladenine synthase, encoded by QRI7 (YDL104C); evidence: experimental, PMID 23620299
   enzyme: N6-L-threonylcarbamoyladenine synthase, gene not recorded (protein CPX-995)
- palmitoyl-CoA + a [protein]-L-cysteine => a [protein]-S-palmitoyl-L-cysteine + coenzyme A (EC 2.3.1.225; RXN-14554)
   enzyme: protein S-acyltransferase, gene not recorded (protein CPX-813)
- S-adenosyl-L-methionine + 7-[4-methoxy-(2-hydroxy-3-amino-3-carboxypropyl)]-wyosine37 in tRNAPhe + CO2 => 2-hydroxy-wybutosine37 in tRNAPhe + S-adenosyl-L-homocysteine + 2 H+ (EC 2.3.1.231; RXN-14540)
   enzyme: 7-(2-hydroxy-3-amino-3-methylcarboxypropyl)-wyosine methyltransferase, encoded by TYW4 (YOL141W)
- S-adenosyl-L-methionine + 7-[(3S)-4-methoxy-(3-amino-3-carboxypropyl)]-wyosine37 in tRNAPhe + CO2 => S-adenosyl-L-homocysteine + wybutosine37 in tRNAPhe + 2 H+ (EC 2.3.1.231; RXN-14520)
   enzyme: 7-(3-amino-3-methylcarboxypropyl)-wyosine carboxycarbonylase, encoded by TYW4 (YOL141W); evidence: experimental, PMID 16642040, 19287006
- a palmitoyl-[acp domain within a fatty acid synthase] + coenzyme A => palmitoyl-CoA + a holo-[acyl carrier protein] domain within a fatty acid synthase (EC 2.3.1; RXN66-644)
   enzyme: palmitoyl transacylase, encoded by FAS1 (YKL182W); evidence: experimental, PMID 3910094
- malonyl-CoA + an acetyl-[acp domain within a fatty acid synthase] + H+ => an acetoacetyl-[acp domain within a fatty acid synthase] + coenzyme A + CO2 (EC 2.3.1.86, 2.3.1.85; RXN66-613)
   enzyme: acetoacetyl-[acp] synthase, encoded by FAS2 (YPL231W); evidence: experimental, PMID 3910094
- a holo-[acyl carrier protein] domain within a fatty acid synthase + acetyl-CoA => an acetyl-[acp domain within a fatty acid synthase] + coenzyme A (EC 2.3.1.85, 2.3.1.86; RXN66-610)
   enzyme: acetyl-CoA:[acyl-carrier protein] transacylase, encoded by FAS1 (YKL182W); evidence: experimental, PMID 3910094
- an octanoyl-[acp] + a [lipoyl-carrier protein]-L-lysine => a [lipoyl-carrier protein] N6-octanoyl-L-lysine + a soluble [acyl-carrier protein] + H+ (EC 2.3.1.181; RXN0-947)
   enzyme: LIPoyl ligase 2, encoded by LIP2 (YLR239C); evidence: experimental, PMID 11356580
- docosanoyl-CoA + malonyl-CoA + H+ => 3-oxo-lignoceroyl-CoA + CO2 + coenzyme A (EC 2.3.1.199; RXN-13297)
   enzyme: 3-oxo-lignoceronyl-CoA synthase, encoded by ELO3 (YLR372W); evidence: experimental, PMID 9211877, 17719544
- lignoceroyl-CoA + malonyl-CoA + H+ => 3-oxo-cerotoyl-CoA + CO2 + coenzyme A (EC 2.3.1.199; RXN-13296)
   enzyme: 3-oxo-cerotoyl-CoA synthase, encoded by ELO3 (YLR372W); evidence: experimental, PMID 9211877, 17719544
- icosanoyl-CoA + malonyl-CoA + H+ => 3-oxo-behenoyl-CoA + CO2 + coenzyme A (EC 2.3.1.199; RXN-13295)
   enzyme: 3-oxo-behenoyl-CoA synthase, encoded by ELO3 (YLR372W), ELO2 (YCR034W); evidence: experimental, PMID 9211877, 17719544
- stearoyl-CoA + malonyl-CoA + H+ => 3-oxoicosanoyl-CoA + CO2 + coenzyme A (EC 2.3.1.199; RXN-13294)
   enzyme: 3-oxo-arachidoyl-CoA synthase, encoded by ELO3 (YLR372W), ELO2 (YCR034W); evidence: experimental, PMID 9211877, 17719544
- 4-coumaryl alcohol + acetyl-CoA => coumaryl acetate + coenzyme A (EC 2.3.1.224; RXN-12954)
   enzyme: 4-coumaryl alcohol acetyltransferase, encoded by ATF1 (YOR377W); evidence: experimental, PMID 28205618. Note: Phenylpropanoids such as coniferyl alcohol and 4-coumaryl alcohol may be substrates for Atf1p [PMID 28205618].
- acetyl-CoA + an N-terminal L-threonyl-[protein] => an N-terminal Nα-acetyl-L-threonyl-[protein] + coenzyme A + H+ (EC 2.3.1.255; RXN-17864)
   enzyme: N-terminal threonine Nα-acetyltransferase, encoded by NAT5 (YOR253W) + ARD1 (YHR013C) + NAT1 (YDL040C)
- acetyl-CoA + an N-terminal L-seryl-[protein] => an N-terminal Nα-acetyl-L-seryl-[protein] + coenzyme A + H+ (EC 2.3.1.255; RXN-17863)
   enzyme: N-terminal serine Nα-acetyltransferase, encoded by NAT5 (YOR253W) + ARD1 (YHR013C) + NAT1 (YDL040C)
- acetyl-CoA + an N-terminal glycyl-[protein] => an N-terminal Nα-acetyl-glycyl-[protein] + coenzyme A + H+ (EC 2.3.1.255; RXN-17862)
   enzyme: N-terminal glycine Nα-acetyltransferase, encoded by NAT5 (YOR253W) + ARD1 (YHR013C) + NAT1 (YDL040C)
- acetyl-CoA + an N-terminal L-cysteinyl-[protein] => an N-terminal Nα-acetyl-L-cysteinyl-[protein] + coenzyme A + H+ (EC 2.3.1.255; RXN-17861)
   enzyme: N-terminal cysteine Nα-acetyltransferase, encoded by NAT5 (YOR253W) + ARD1 (YHR013C) + NAT1 (YDL040C)
- acetyl-CoA + an N-terminal L-alanyl-[protein] => an N-terminal N-acetyl-L-alanyl-[protein] + coenzyme A + H+ (EC 2.3.1.255; RXN-17860)
   enzyme: N-terminal alanine Nα-acetyltransferase, encoded by NAT5 (YOR253W) + ARD1 (YHR013C) + NAT1 (YDL040C)
- acetyl-CoA + an N-terminal L-valyl-[protein] => an N-terminal Nα-acetyl-L-valyl-[protein] + coenzyme A + H+ (EC 2.3.1.255; RXN-17859)
   enzyme: N-terminal valine Nα-acetyltransferase, encoded by NAT5 (YOR253W) + ARD1 (YHR013C) + NAT1 (YDL040C)
- quinoxaline-2-carboxyl adenylate + an aryl-carrier protein => a quinoxaline-2-carboxyl-[aryl-carrier protein] + AMP + H+ (EC 2.3.1; RXN-17155)
   enzyme: acyl carrier protein, encoded by ACP1 (YKL192C)
- octanoyl-CoA + [2-oxoglutarate dehydrogenase E2 lipoyl-carrier protein]-L-lysine => a [2-oxoglutarate-dehydrogenase E2 protein] N6-octanoyl-L-lysine + coenzyme A + H+ (EC 2.3.1; RXN-14958)
   enzyme: octanoyl-CoA-protein transferase, encoded by AIM22 (YJL046W); evidence: experimental, PMID 19570983, 23960015
- octanoyl-CoA + [pyruvate dehydrogenase E2 lipoyl-carrier protein]-L-lysine => a [pyruvate dehydrogenase E2 protein] N6-octanoyl-L-lysine + coenzyme A + H+ (EC 2.3.1; RXN-14955)
   enzyme: octanoyl-CoA-protein transferase, encoded by AIM22 (YJL046W); evidence: experimental, PMID 19570983, 23960015
- an octanoyl-[acp] + [glycine cleavage system lipoyl-carrier protein]-L-lysine => a [glycine-cleavage complex H protein] N6-octanoyl-L-lysine + a soluble [acyl-carrier protein] + H+ (EC 2.3.1.181; RXN-13037)
   enzyme: octanoyl transferase, encoded by LIP2 (YLR239C); evidence: experimental, PMID 11356580
- a [histone]-L-lysine + acetyl-CoA => a [histone]-N6-acetyl-L-lysine + coenzyme A + H+ (EC 2.3.1.48; HISTONE-ACETYLTRANSFERASE-RXN)
   enzyme: histone acetyltransferase, gene not recorded (protein CPX-1333)
- a protein + an L-arginyl-[tRNAArg] => a tRNAArg + an N-terminal arginyl-[protein] (EC 2.3.2.8; ARGINYLTRANSFERASE-RXN)
   enzyme: arginyl-tRNA-protein transferase, encoded by ATE1 (YGL017W)
- a phytochelatin + glutathione => a phytochelatin + glycine (EC 2.3.2.15; 2.3.2.15-RXN)
   enzyme: phytochelatin synthase, encoded by CPC (YBR139W), PRC1 (YMR297W); evidence: experimental, PMID 17408619
- a long-chain fatty acyl-[acyl-carrier protein] + a malonyl-[acp] + H+ => a long-chain 3-oxoacyl-[acp] + CO2 + a soluble [acyl-carrier protein] (EC 2.3.1.41; 2.3.1.41-RXN)
   enzyme: 3-oxoacyl-[acyl-carrier-protein] synthase, encoded by CEM1 (YER061C); evidence: experimental, PMID 8412701, 7988550
- a 2-lysophosphatidate + an acyl-[acyl-carrier protein] => a phosphatidate + a soluble [acyl-carrier protein] (EC 2.3.1.51; 1-ACYLGLYCEROL-3-P-ACYLTRANSFER-RXN)
   enzyme: lysophosphatidic acid acyltransferase, encoded by LOA1 (YPR139C), ICT1 (YLR099C)
   enzyme: 1-acyl-sn-gylcerol-3-phosphate acyl transferase, encoded by SLC1 (YDL052C)
- a long-chain fatty acyl-CoA + cholesterol => a long-chain acyl-cholesterol ester + coenzyme A (EC 2.3.1.26; STEROL-O-ACYLTRANSFERASE-RXN)
   enzyme: sterol O-acyltransferase, encoded by ARE1 (YCR048W), ARE2 (YNR019W)
- ethanol + a medium-chain fatty acyl-CoA => a medium-chain acyl ethyl ester + coenzyme A (EC 2.3.1; RXN3O-9872)
   enzyme: medium-chain fatty acid ethyl ester synthase, encoded by EEB1 (YPL095C), EHT1 (YBR177C); evidence: experimental, PMID 16361250
- malonyl-CoA + myristoyl-CoA + H+ => 3-oxo-palmitoyl-CoA + CO2 + coenzyme A (EC 2.3.1; RXN-9647)
   enzyme: 3-oxopalmitoyl-CoA synthase, encoded by ELO1 (YJL196C)
- malonyl-CoA + lauroyl-CoA + H+ => 3-oxo-myristoyl-CoA + CO2 + coenzyme A (EC 2.3.1; RXN-9646)
   enzyme: 3-oxomyristoyl-CoA synthase, encoded by ELO1 (YJL196C)
- malonyl-CoA + palmitoyl-CoA + H+ => 3-oxooctadecanoyl-CoA + CO2 + coenzyme A (EC 2.3.1.199; RXN-9543)
   enzyme: 3-oxooctadecanoyl-CoA synthase, encoded by ELO1 (YJL196C)
- coniferyl alcohol + acetyl-CoA => coniferyl acetate + coenzyme A (EC 2.3.1.224; RXN-9244)
   enzyme: coniferyl alcohol acetyltransferase, encoded by ATF1 (YOR377W); evidence: experimental, PMID 28205618. Note: There is indirect evidence that coniferyl alcohol may be a substrate for Atf1p [PMID 28205618].
- acetyl-CoA + a D-amino acid <=> an N-acetyl-D-amino acid + coenzyme A + H+ (EC 2.3.1.36; D-AMINO-ACID-N-ACETYLTRANSFERASE-RXN)
   enzyme: D-amino-acid N-acetyltransferase, encoded by HPA3 (YEL066W)
- a uridine34 in tRNA + acetyl-CoA + S-adenosyl-L-methionine + H2O => a carboxymethyluridine34 in tRNA + coenzyme A + L-methionine + 5'-deoxyadenosine + 2 H+ (EC 2.3.1.311; RXN-23599)
   enzyme: tRNA carboxymetyluridine synthase, gene not recorded (protein CPX-779); evidence: experimental, PMID 15769872
- glyoxylate + H2O + butanoyl-CoA <=> H+ + 3-ethylmalate + coenzyme A (EC 2.3.3.7; 3-ETHYLMALATE-SYNTHASE-RXN)
   enzyme: 3-ethylmalate synthase, encoded by MLS1 (YNL117W); evidence: experimental, PMID 9827558
   enzyme: 3-ethylmalate synthase, encoded by DAL7 (YIR031C); evidence: experimental, PMID 23642236
- myristoyl-CoA + an N-terminal glycyl-[protein] => an N-terminal N-myristoyl-glycyl-[protein] + coenzyme A + H+ (EC 2.3.1.97; 2.3.1.97-RXN)
   enzyme: N-myristoyl transferase, encoded by NMT1 (YLR195C)
- a sterol + a phosphatidylcholine <=> a 2-lysophosphatidylcholine + a steryl-ester (EC 2.3.1.43; 2.3.1.43-RXN)
   enzyme: Lecithin cholesterol acyl transferase, encoded by LRO1 (YNR008W)
- a long-chain fatty acyl-CoA + glycerone phosphate => a 1-long-chain acyl-glycerone 3-phosphate + coenzyme A (EC 2.3.1.42; 2.3.1.42-RXN)
   enzyme: dihydroxyacetone phosphate O-acyltransferase, encoded by SCT1 (YBL011W); evidence: PMID 16916618
   enzyme: dihydroxyacetone phosphate acyltransferase, encoded by GPT2 (YKR067W)
- a 1,2-diacyl-sn-glycerol + a phospholipid => a triacyl-sn-glycerol + a lysophospholipid (EC 2.3.1.158; 2.3.1.158-RXN)
   enzyme: phospholipid:diacylglycerol acyltransferase, encoded by LRO1 (YNR008W)
- an [E1 NEDD8-activating enzyme]-S-[NEDD8 protein]-yl-L-cysteine + an [E2 NEDD8-conjugating enzyme]-L-cysteine => an [E1 NEDD8-activating enzyme]-L-cysteine + an [E2 NEDD8-conjugating enzyme]-S-[NEDD8-protein]-yl-L-cysteine (EC 2.3.2.34; RXN-18741)
   enzyme: E2 NEDD8-conjugating enzyme, encoded by UBC12 (YLR306W)
- an [E2 NEDD8-conjugating enzyme]-S-[NEDD8-protein]-yl-L-cysteine + a [cullin]-L-lysine => an [E2 NEDD8-conjugating enzyme]-L-cysteine + a [cullin]-N6-[NEDD8-protein]-yl-L-lysine + H+ (EC 2.3.2.32; RXN-18740)
   enzyme: cullin-RING-type E3 NEDD8 transferase, gene not recorded (protein CPX-1166)
- an L-arginyl-[tRNAArg] + an N-terminal 3-sulfo-L-alanyl-[protein] => a tRNAArg + an N-terminal L-arginiyl-3-sulfo-L-alanyl-[protein] + H+ (EC 2.3.2.8; RXN-17891)
   enzyme: arginyltransferase, encoded by ATE1 (YGL017W)
- an L-arginyl-[tRNAArg] + an N-terminal 3-sulfino-L-alanyl-[protein] => a tRNAArg + an N-terminal L-arginiyl-3-sulfino-L-alanyl-[protein] + H+ (EC 2.3.2.8; RXN-17890)
   enzyme: arginyltransferase, encoded by ATE1 (YGL017W)
- an L-arginyl-[tRNAArg] + an N-terminal L-aspartyl-[protein] <=> a tRNAArg + an N-terminal L-arginiyl-L-aspartyl-[protein] + H+ (EC 2.3.2.8; RXN-17889)
   enzyme: arginyltransferase, encoded by ATE1 (YGL017W)
- an L-arginyl-[tRNAArg] + an N-terminal L-glutamyl-[protein] => a tRNAArg + an N-terminal L-arginiyl-L-glutamyl-[protein] + H+ (EC 2.3.2.8; RXN-17888)
   enzyme: arginyltransferase, encoded by ATE1 (YGL017W)
- acetyl-CoA + an N-terminal-L-methionyl-L-tyrosyl-[protein] => an N-terminal Nα-acetyl-L-methionyl-L-tyrosyl-[protein] + coenzyme A + H+ (EC 2.3.1.258, 2.3.1.256; RXN-17858)
   enzyme: N-terminal L-methionine Nα-acetyltransferase, encoded by MAK31 (YCR020C-A) + MAK10 (YEL053C) + MAK3 (YPR051W)
- an N-terminal-L-methionyl-L-tryptophyl-[protein] + acetyl-CoA => an N-terminal Nα-acetyl-L-methionyl-L-tryptophyl-[protein] + coenzyme A + H+ (EC 2.3.1.256; RXN-17857)
   enzyme: N-terminal L-methionine Nα-acetyltransferase, encoded by MAK31 (YCR020C-A) + MAK10 (YEL053C) + MAK3 (YPR051W)
- acetyl-CoA + an N-terminal-L-methionyl-L-phenylalanyl-[protein] => an N-terminal Nα-acetyl-L-methionyl-L-phenylalanyl-[protein] + coenzyme A + H+ (EC 2.3.1.258, 2.3.1.256; RXN-17856)
   enzyme: N-terminal L-methionine Nα-acetyltransferase, encoded by MAK31 (YCR020C-A) + MAK10 (YEL053C) + MAK3 (YPR051W)
- an N-terminal-L-methionyl-L-isoleucyl-[protein] + acetyl-CoA => an N-terminal Nα-acetyl-L-methionyl-L-isoleucyl-[protein] + coenzyme A + H+ (EC 2.3.1.256; RXN-17855)
   enzyme: N-terminal L-methionine Nα-acetyltransferase, encoded by MAK31 (YCR020C-A) + MAK10 (YEL053C) + MAK3 (YPR051W)
- acetyl-CoA + an N-terminal-L-methionyl-L-leucyl-[protein] => an N-terminal Nα-acetyl-L-methionyl-L-leucyl-[protein] + coenzyme A + H+ (EC 2.3.1.256, 2.3.1.258; RXN-17854)
   enzyme: N-terminal L-methionine Nα-acetyltransferase, encoded by MAK31 (YCR020C-A) + MAK10 (YEL053C) + MAK3 (YPR051W)
- an N-terminal-L-methionyl-L-glutamyl-[protein] + acetyl-CoA => an N-terminal Nα-acetyl-L-methionyl-L-glutamyl-[protein] + coenzyme A + H+ (EC 2.3.1.254; RXN-17853)
   enzyme: N-terminal methionine Nα-acetyltransferase, encoded by NAT2 (YGR147C); evidence: experimental, PMID 9128142
   enzyme: N-terminal methionine Nα-acetyltransferase, encoded by MDM20 (YOL076W) + NAT3 (YPR131C)
- an N-terminal-L-methionyl-L-aspartyl-[protein] + acetyl-CoA => an N-terminal-Nα-acetyl-L-methionyl-L-aspartyl-[protein] + coenzyme A + H+ (EC 2.3.1.254; RXN-17852)
   enzyme: N-terminal methionine Nα-acetyltransferase, encoded by NAT2 (YGR147C); evidence: experimental, PMID 9128142
   enzyme: N-terminal methionine Nα-acetyltransferase, encoded by MDM20 (YOL076W) + NAT3 (YPR131C)
- an N-terminal-L-methionyl-L-glutaminyl-[protein] + acetyl-CoA => an N-terminal Nα-acetyl-L-methionyl-L-glutaminyl-[protein] + coenzyme A + H+ (EC 2.3.1.254; RXN-17851)
   enzyme: N-terminal methionine Nα-acetyltransferase, encoded by NAT2 (YGR147C); evidence: experimental, PMID 9128142
   enzyme: N-terminal methionine Nα-acetyltransferase, encoded by MDM20 (YOL076W) + NAT3 (YPR131C)
- an N-terminal-L-methionyl-L-asparaginyl-[protein] + acetyl-CoA => an N-terminal-Nα-acetyl-L-methionyl-L-asparaginyl-[protein] + coenzyme A + H+ (EC 2.3.1.254; RXN-17850)
   enzyme: N-terminal methionine Nα-acetyltransferase, encoded by NAT2 (YGR147C); evidence: experimental, PMID 9128142
   enzyme: N-terminal methionine Nα-acetyltransferase, encoded by MDM20 (YOL076W) + NAT3 (YPR131C)
- an [E2 ubiquitin-conjugating enzyme]-S-ubiquitinyl-L-cysteine + a [protein]-L-lysine => an [E2 ubiquitin-conjugating enzyme]-L-cysteine + a [protein]-N6-monoubiquitinyl-L-lysine + H+ (EC 2.3.2.27; RXN-15561)
   enzyme: RING-type E3 ubiquitin transferase, encoded by PSH1 (YOL054W), RKR1 (YMR247C), UBR1 (YGR184C)
   enzyme: E3 ubiquitin ligase, encoded by RAD18 (YCR066W)
   enzyme: ubiquitin-protein ligase E3, encoded by UBR2 (YLR024C)
   enzyme: E3 ubiquitin-protein ligase, gene not recorded (protein CPX-2911)
   enzyme: RING-type E3 ubiquitin transferase, gene not recorded (protein CPX-3074); evidence: experimental, PMID 11641273
   enzyme: Cell Division Cycle, gene not recorded (protein CPX-3241)
- a [HECT-type E3 ubiquitin transferase]-S-ubiquitinyl-L-cysteine + a [protein]-L-lysine => a [HECT-type E3 ubiquitin transferase]-L-cysteine + a [protein]-N6-monoubiquitinyl-L-lysine + H+ (EC 2.3.2.26; RXN-15560)
   enzyme: HECT-type E3 ubiquitin transferase, encoded by UFD4 (YKL010C), TOM1 (YDR457W)
- an [E2 ubiquitin-conjugating enzyme]-S-ubiquitinyl-L-cysteine + a [HECT-type E3 ubiquitin transferase]-L-cysteine => an [E2 ubiquitin-conjugating enzyme]-L-cysteine + a [HECT-type E3 ubiquitin transferase]-S-ubiquitinyl-L-cysteine (EC 2.3.2.26; RXN-15559)
   enzyme: HECT-type E3 ubiquitin transferase, encoded by UFD4 (YKL010C), TOM1 (YDR457W)
- an [E1 ubiquitin-activating enzyme]-S-ubiquitinyl-L-cysteine + an [E2 ubiquitin-conjugating enzyme]-L-cysteine => an [E1 ubiquitin-activating enzyme]-L-cysteine + an [E2 ubiquitin-conjugating enzyme]-S-ubiquitinyl-L-cysteine (EC 2.3.2.23; RXN-15556)
   enzyme: ubiquitin-conjugating enzyme E2, encoded by CDC34 (YDR054C), RAD6 (YGL058W)
   enzyme: E2 ubiquitin-conjugating protein, encoded by UBC8 (YEL012W), UBC1 (YDR177W), UBC5 (YDR059C), UBC4 (YBR082C)
   enzyme: E2 ubiquitin-conjugating enzyme, encoded by UBC6 (YER100W)
   enzyme: UBiquitin-Conjugating, encoded by UBC11 (YOR339C)
   enzyme: PEroXin, encoded by PEX4 (YGR133W)
- ergosterol + oleoyl-CoA => ergosteryl oleate + coenzyme A (EC 2.3.1.26; RXN-15134)
   enzyme: ergosterol O-oleoyltransferase, encoded by ARE2 (YNR019W); inhibited by dup 128, terbinafine, CI 976; evidence: experimental, PMID 11489845, 8650549, 8798656, 10672016, 11786267
   enzyme: ergosterol O-oleoyltransferase, encoded by ARE1 (YCR048W); inhibited by dup 128, terbinafine, CI 976; evidence: experimental, PMID 8650549, 8798656, 10672016, 11489845
- lanosterol + oleoyl-CoA => lanosteryl oleate + coenzyme A (EC 2.3.1.26; RXN-15132)
   enzyme: lanosterol O-oleoyltransferase, encoded by ARE2 (YNR019W); inhibited by terbinafine, CI 976, dup 128; evidence: experimental, PMID 8650549, 8798656, 10672016, 11489845, 11786267
   enzyme: slanoterol O-oleoyltransferase, encoded by ARE1 (YCR048W); inhibited by dup 128, terbinafine, CI 976; evidence: experimental, PMID 8650549, 8798656, 10672016, 11489845
- 2-oleoylglycerol + oleoyl-CoA => 1,2-dioleoylglycerol + coenzyme A (EC 2.3.1.22; RXN-15090)
   enzyme: acyl-CoA:monoacylglycerol acyltransferase, encoded by DGA1 (YOR245C); evidence: experimental, PMID 11481333, 11741946, 11751830, 11751875, 20554061, 21321129
- 1-palmitoyl-sn-glycero-3-phosphocholine + palmitoyl-CoA <=> 1,2-dipalmitoyl-sn-glycero-3-phosphocholine + coenzyme A (EC 2.3.1.23; RXN-15066)
   enzyme: acyl-CoA:lyso-phosphatidylcholine acyltransferase, encoded by ALE1 (YOR175C); inhibited by Zn2+; Km palmitoyl-CoA 1.8 µM; evidence: experimental, PMID 17652094, 17726007, 17996202. Note: lyso-phosphatidylcholine as co-substrate  Km 18:1 oleoyl-CoA 49 uM Vmax 125 nmol/min/mg  Km 18:0 stearoyl-CoA 5.9 uM Vmax 12 nmol/min/mg  Km 16:1 palmitoleoyl-CoA 21 uM Vmax 142 nmol/min/mg  Km 20:4 arachidonyl-CoA 11 uM Vmax 58 nmol/min/mg
   enzyme: lyso-phosphatidylcholine acyltransferase, encoded by TAZ1 (YPR140W); activated by a phospholipid; inhibited by Zn2+, 1-palmitoyl-sn-glycero-3-phosphocholine; Km 1-palmitoyl-sn-glycero-3-phosphocholine 69 µM; evidence: experimental, PMID 15588229, 9930410. Note: Km oleoyl-CoA = 152 uM  Vmax oleoyl-CoA = 10.9 nmol/min/mg
- sn-glycerol 3-phosphate + oleoyl-CoA => 1-oleoyl-sn-glycerol 3-phosphate + coenzyme A (EC 2.3.1.15; RXN-15045)
   enzyme: glycerol-3-phosphate 1-O-oleoyltransferase, encoded by SCT1 (YBL011W); evidence: experimental, PMID 11544256
   enzyme: glycerol-3-phosphate O-acyltransferase, encoded by GPT2 (YKR067W); evidence: experimental, PMID 11544256
- glycerone phosphate + oleoyl-CoA => 1-oleoyl-2-lyso-glycerone phosphate + coenzyme A (EC 2.3.1.42; RXN-15044)
   enzyme: dihydroxyacetone phosphate oleoyltransferase, encoded by SCT1 (YBL011W); evidence: experimental, PMID 11544256
   enzyme: dihydroxyacetone phosphate acyltransferase, encoded by GPT2 (YKR067W); evidence: experimental, PMID 11544256
- 1-oleoyl-sn-glycerol 3-phosphate + oleoyl-CoA => dioleoyl phosphatidate + coenzyme A (EC 2.3.1.51; RXN-15043)
   enzyme: lysophosphatidic acid acyltransferase, encoded by ICT1 (YLR099C)
   enzyme: acyl-CoA:lyso-phosphatidate acyltransferase, encoded by ALE1 (YOR175C); inhibited by Zn2+; evidence: experimental, PMID 17652094, 17726007, 17996202
   enzyme: oleoyl-CoA:lysophosphatidate acyltransferase, encoded by SLC1 (YDL052C); activated by Mg2+, a 2,3,4-saturated 2-lysophosphatidate; evidence: experimental, PMID 8408076, 1767529
   enzyme: oleoyl-CoA: lysophosphatidate acyltransferase, encoded by LOA1 (YPR139C); evidence: experimental, PMID 22090344
   enzyme: oleoyl-CoA:lysophosphatidate acyltransferase, encoded by TGL5 (YOR081C); inhibited by Cu2+, Zn2+, Triton X-100; Km oleoyl-CoA 29.3 µM, 1-oleoyl-sn-glycerol 3-phosphate 18.7 µM; evidence: experimental, PMID 16135509, 20016004
   enzyme: oleoyl-CoA: lysophosphatidate acyltransferase, encoded by TGL4 (YKR089C); inhibited by Cu2+, Zn2+, Triton X-100; Km oleoyl-CoA 15.1 µM, 1-oleoyl-sn-glycerol 3-phosphate 14.3 µM; evidence: experimental, PMID 16135509, 16267052, 19150427, 20332534
- 1-(oleoyl)-sn-glycero-3-phosphoethanolamine + oleoyl-CoA <=> coenzyme A + 1-18:1-2-18:1-phosphatidylethanolamine (EC 2.3.1.23; RXN-15036)
   enzyme: lysophosphatidylcholine acyltransferase, encoded by TAZ1 (YPR140W)
   enzyme: acyl-CoA:lyso-phosphatidylethanolamine acyltransferase, encoded by ALE1 (YOR175C); inhibited by Zn2+; Km oleoyl-CoA 10 µM; evidence: experimental, PMID 17652094, 17726007, 17996202. Note: lyso-phosphatidylethanolamine as co-substrate   Km 16:1 palmitoleoyl-CoA 17 uM Vmax 44 nmol/min/mg  Km 16:0 palmitoyl-CoA 0.9 uM Vmax 3.7 nmol/min/mg  Km 14:0 myristoyl-CoA 0.4 uM Vmax 1.2 nmol/min/mg
   enzyme: oleoyl-CoA:lysophosphatidylethanolamine acyltransferase, encoded by TGL3 (YMR313C); inhibited by Zn2+, Cu2+; Km oleoyl-CoA 18 µM, 1-(oleoyl)-sn-glycero-3-phosphoethanolamine 19 µM; evidence: experimental, PMID 10515935, 12682047, 20016004, 23673660
- (5E)-3-oxo-dodec-5-enoyl-CoA + coenzyme A => (3E)-dec-3-enoyl-CoA + acetyl-CoA (EC 2.3.1.16; RXN-14803)
   enzyme: 3-ketoacyl-CoA thiolase, encoded by POT1 (YIL160C); evidence: experimental, PMID 7754706, 9402066, 7812714
- 5-cis, 7-trans-3-oxo-tetradecadienoyl-CoA + coenzyme A => (3Z,5E)-dodeca-3,5-dienoyl-CoA + acetyl-CoA (EC 2.3.1.16; RXN-14799)
   enzyme: 3-ketoacyl-CoA thiolase, encoded by POT1 (YIL160C); evidence: experimental, PMID 7754706, 9402066, 7812714
- 4-trans-3-oxo-undecenoyl-CoA + coenzyme A => 2-trans-nonenoyl-CoA + acetyl-CoA (EC 2.3.1.16; RXN-14793)
   enzyme: 3-ketoacyl-CoA thiolase, encoded by POT1 (YIL160C); evidence: experimental, PMID 7754706, 1715273, 19470242, 9402066, 7812714
- 6-trans-3-oxo-tridecenoyl-CoA + coenzyme A => 4-trans-undecenoyl-CoA + acetyl-CoA (EC 2.3.1.16; RXN-14788)
   enzyme: 3-ketoacyl-CoA thiolase, encoded by POT1 (YIL160C); evidence: experimental, PMID 7754706, 1715273, 19470242, 9402066, 7812714
- 6-cis, 3-oxo-tridecenoyl-CoA + coenzyme A => 4-cis-undecenoyl-CoA + acetyl-CoA (EC 2.3.1.16; RXN-14774)
   enzyme: 3-ketoacyl-CoA thiolase, encoded by POT1 (YIL160C); evidence: experimental, PMID 7754706, 1715273, 19470242, 9402066, 7812714
